Target: AHSA2P
Organism: Homo sapiens
Identifier: Q719I0
Protein name: Putative activator of 90 kDa heat shock protein ATPase homolog 2

Regulation collected from pathway and interaction resources:
- E2F4 (Transcription factor E2F4) regulates transcription of AHSA2P [HTRIdb; PMID 17531812]

Intercellular roles and location: intracellular